Possible Homo sapiens genes, matched automatically to the figure's text: NUMB, HEY, NCSTN

Caption: Yellow-colored genes are up-regulated and blue-colored genes are down-regulated in COPD samples.
Paper: Gene expression microarray public dataset reanalysis in chronic obstructive pulmonary disease. Lavida R. K. Rogers, et al. PLoS One. 2019;14(11):e0224750. PMC6857915, F8
Pathway figure: Gene expression microarray public dataset reanalysis in chronic obstructive pulmonary disease
